Pathway figure: Examples of pattern recognition in ancient symbioses
Paper: Infectious (Non)tolerance—Frustrated Commensalism Gone Awry?. Jesse C. Nussbaum, et al. Cold Spring Harb Perspect Biol. 2012 May;4(5):a007328. PMC3331693, F1

Caption: Examples of pattern recognition in ancient symbioses. Cross talk between eukaryotic host cells and bacterial commensals is necessary to establish homeostasis. (A) Rhizobial Nod factors (NFs) are recognized by legume PRRs. (B) Vibrio polysaccharides are recognized by squid PRRs. (C) Xenorhabdus proteins are recognized by an unknown nematode receptor. In each case signaling down-regulates the classical “inflammatory” pathway and induces anatomic changes that form a symbiotic niche.
